Operon: yjcP to yjcQ operon
Species: Bacillus subtilis 168
Database: SubtiWiki

Genes in order:
1. yjcP (BSU_11940): unknown
2. yjcQ (BSU_11950): unknown

Sigma factor: sigD
